The microsatellite instability (MSI) pathway (see text for details)
Apoptosis and colorectal cancer. A J M Watson. Gut. 2004 Nov;53(11):1701-1709. PMC1774275, F6

Text mining of the figure suggests these Homo sapiens genes: MGMT, CDKN2A, IGF2R
